MNXR94729: 2,3-Dihydroxy-3-methylbutanoate transport, chloroplast

Reaction: (2R)-2,3-dihydroxy-3-methylbutanoate (MNXM734) [side 1] = (2R)-2,3-dihydroxy-3-methylbutanoate (MNXM734) [side 2]
Mass and charge balanced. Transport between compartments.
Compounds:
- (2R)-2,3-dihydroxy-3-methylbutanoate (MNXM734; chebi:49072), C5H9O4, charge -1, SMILES CC(C)(O)[C@@H](O)C(=O)[O-]

The same reaction in each source database:
- BiGG 23DHMBth (2,3-Dihydroxy-3-methylbutanoate transport, chloroplast): (R)-2,3-Dihydroxy-3-methylbutanoate [chloroplast] = (R)-2,3-Dihydroxy-3-methylbutanoate [cytosol]
- BiGG 23DHMBtm (2,3-Dihydroxy-3-methylbutanoate transport, mitochondria): (R)-2,3-Dihydroxy-3-methylbutanoate [mitochondrion] = (R)-2,3-Dihydroxy-3-methylbutanoate [cytosol]
- ModelSEED rxn31849 (TR_met230_c_p): 2,3-Dihydroxy-isovalerate [inside] = 2,3-Dihydroxy-isovalerate [outside]
- ModelSEED rxn31850 (TR_met230_c_m): 2,3-Dihydroxy-isovalerate [inside] = 2,3-Dihydroxy-isovalerate [outside]
- ModelSEED rxn34346 (2,3-Dihydroxy-3-methylbutanoate transport, chloroplast; 2,3-Dihydroxy-3-methylbutanoate transport; R_23DHMBth): (R)-2,3-Dihydroxy-3-methylbutanoate [inside] = (R)-2,3-Dihydroxy-3-methylbutanoate [outside]
- ModelSEED rxn34475 (2,3-Dihydroxy-3-methylbutanoate transport, mitochondria; 2,3-Dihydroxy-3-methylbutanoate transport; R_23DHMBtm): (R)-2,3-Dihydroxy-3-methylbutanoate [inside] = (R)-2,3-Dihydroxy-3-methylbutanoate [outside]
